MNXR166903: reaction in the MetaNetX namespace

Reaction: H(+) (MNXM1) + N-(2-hydroxytetracosanoyl)-(4R)-hydroxysphinganine (MNXM63174) + O2 (MNXM735438) + NADPH (MNXM738702) = N-(2,3-dihydroxytetracosanoyl)-(4R)-hydroxysphinganine (MNXM31230) + NADP(+) (MNXM5) + H2O (WATER)
Mass and charge balanced.
Compounds:
- H(+) (MNXM1; mnx:PROTON), H, charge 1, SMILES [H+]
- N-(2-hydroxytetracosanoyl)-(4R)-hydroxysphinganine (MNXM63174; chebi:52373), C42H85NO5, charge 0, SMILES CCCCCCCCCCCCCCCCCCCCCCC(O)C(=O)N[C@@H](CO)[C@H](O)[C@H](O)CCCCCCCCCCCCCC
- O2 (MNXM735438; chebi:15379), O2, charge 0, SMILES O=O
- NADPH (MNXM738702; chebi:57783), C21H26N7O17P3, charge -4, SMILES NC(=O)C1=CN([C@@H]2O[C@H](COP(=O)([O-])OP(=O)([O-])OC[C@H]3O[C@@H](N4C=NC5=C4N=CN=C5N)[C@H](OP(=O)([O-])[O-])[C@@H]3O)[C@@H](O)[C@H]2O)C=CC1
- N-(2,3-dihydroxytetracosanoyl)-(4R)-hydroxysphinganine (MNXM31230; chebi:60256), C42H85NO6, charge 0, SMILES CCCCCCCCCCCCCCCCCCCCC[C@@H](O)[C@H](O)C(=O)N[C@@H](CO)[C@H](O)[C@H](O)CCCCCCCCCCCCCC
- NADP(+) (MNXM5; chebi:58349), C21H25N7O17P3, charge -3, SMILES NC(=O)C1=CC=C[N+]([C@@H]2O[C@H](COP(=O)([O-])OP(=O)([O-])OC[C@H]3O[C@@H](N4C=NC5=C4N=CN=C5N)[C@H](OP(=O)([O-])[O-])[C@@H]3O)[C@@H](O)[C@H]2O)=C1
- H2O (WATER; mnx:WATER), H2O, charge 0, SMILES [H]O[H]

The same reaction in each source database:
- Rhea 33675: N-(2,3-dihydroxytetracosanoyl)-(4R)-hydroxysphinganine + NADP(+) + H2O = N-(2-hydroxytetracosanoyl)-(4R)-hydroxysphinganine + NADPH + O2 + H(+)
